patellamide A and C biosynthesis

Organisms with evidence: Prochloron didemni
Source: MetaCyc
The source copy stores no step order; order and directions below are inferred from shared metabolites.

Reactions in order:
1. 4 ATP + patellamide A precursor peptide (PatE) => 4 ADP + 4 phosphate + patellamide A precursor peptide containing azoline residues + 4 H+ (EC 6.2.2.2; RXN-21195)
   enzyme: patellamide A heterocyclase [Prochloron didemni], encoded by patD (Q52QI6)
2. patellamide A precursor peptide containing azoline residues + H2O => patellamide A precursor peptide lacking leader peptide + a peptide (RXN-21193)
   enzyme: patellamide N-terminal peptidase [Prochloron didemni], encoded by patA (Q52QI9)
3. patellamide A precursor peptide lacking leader peptide => prepatellamide A containing thiazoline residues + a peptide (RXN-21194)
   enzyme: patellamide C-terminal peptidase/cyclase [Prochloron didemni], encoded by patG (Q52QJ1)
4. prepatellamide A containing thiazoline residues + 2 oxygen => prepatellamide A containing thiazole residues + 2 hydrogen peroxide (EC 1.3.3.16; RXN-21192)
   enzyme: prepatellamide thiazoline dehydrogenase [Prochloron didemni], encoded by patG (Q52QJ1)
5. prepatellamide A containing thiazole residues => patellamide A (RXN-21190)
   no enzyme is linked to this step in the database
6. 4 ATP + patellamide C precursor peptide (PatE) => 4 ADP + 4 phosphate + patellamide C precursor peptide containing azoline residues + 4 H+ (EC 6.2.2.2; RXN-21191)
   enzyme: patellamide C heterocyclase [Prochloron didemni], encoded by patD (Q52QI6)
7. patellamide C precursor peptide containing azoline residues + H2O => patellamide C precursor peptide lacking leader peptide + a peptide (RXN-21197)
   enzyme: patellamide N-terminal peptidase [Prochloron didemni], encoded by patA (Q52QI9)
8. patellamide C precursor peptide lacking leader peptide => prepatellamide C containing thiazoline residues + a peptide (RXN-21198)
   enzyme: patellamide C-terminal peptidase/cyclase [Prochloron didemni], encoded by patG (Q52QJ1)
9. prepatellamide C containing thiazoline residues + 2 oxygen => patellamide C precursor peptide containing thiazole residues + 2 hydrogen peroxide (EC 1.3.3.16; RXN-21196)
   enzyme: prepatellamide thiazoline dehydrogenase [Prochloron didemni], encoded by patG (Q52QJ1)
10. patellamide C precursor peptide containing thiazole residues => patellamide C (RXN-21199)
   no enzyme is linked to this step in the database

Genes (3): patD, patA, patG

Identifier: PWY-8118
Pathway class: Secondary Metabolite Degradation
Expected taxonomic range: Cyanobacteriota
